One subsystem of Chang2011_MetabolicNetworkReconstruction_ChlamydomonasReinhardtii (BioModels MODEL1106200000), a genome-scale metabolic model of Chlamydomonas reinhardtii: 59 reactions and 26 genes.

- (R)-3-Hydroxydecanoyl-[acyl-carrier protein] <-> H2O + trans-Dec-2-enoyl-[acyl-carrier protein] in the chloroplast. 3-hydroxyacyl-[acyl-carrier-protein] dehydratase (n-C10:0) (EC 2.3.1.-, 2.3.1.85, 2.3.1.86), encoded by (CRv4_Au5.s13.g4608.t1 and CRv4_Au5.s16.g6129.t1) or (CRv4_Au5.s13.g4608.t1 and CRv4_Au5.s17.g7486.t2) or (CRv4_Au5.s13.g4608.t1 and CRv4_Au5.s3.g11300.t1).
- H+ + NADH + trans-Dec-2-enoyl-[acyl-carrier protein] -> Decanoyl-ACP (n-C10:0ACP) + NAD+ in the chloroplast. enoyl-[acyl-carrier-protein] reductase (NADH) (n-C10:0) (EC 2.3.1.-), encoded by (CRv4_Au5.s13.g4608.t1 and CRv4_Au5.s16.g6129.t1) or (CRv4_Au5.s13.g4608.t1 and CRv4_Au5.s17.g7486.t2) or (CRv4_Au5.s13.g4608.t1 and CRv4_Au5.s6.g13296.t1).
- Decanoyl-ACP (n-C10:0ACP) + Malonyl-[acyl-carrier protein] -> 3-Oxododecanoyl-[acyl-carrier protein] + acyl carrier protein + CO2 in the chloroplast. 3-oxoacyl-[acyl-carrier-protein] synthase (n-C12:0) (EC 2.3.1.86), encoded by (CRv4_Au5.s13.g4608.t1 and CRv4_Au5.s10.g406.t1) or (CRv4_Au5.s13.g4608.t1 and CRv4_Au5.s16.g6129.t1) or (CRv4_Au5.s13.g4608.t1 and CRv4_Au5.s17.g7486.t2) or (CRv4_Au5.s13.g4608.t1 and CRv4_Au5.s4.g11616.t1) or (CRv4_Au5.s13.g4608.t1 and CRv4_Au5.s7.g14144.t1) or (CRv4_Au5.s13.g4608.t1 and CRv4_Au5.s22.g9840.t1).
- 3-Oxododecanoyl-[acyl-carrier protein] + H+ + NADPH <-> (R)-3-Hydroxydodecanoyl-[acyl-carrier protein] + NADP+ in the chloroplast. 3-oxoacyl-[acyl-carrier-protein] reductase (n-C12:0) (EC 1.1.1.100, 2.3.1.-, 2.3.1.85), encoded by (CRv4_Au5.s13.g4608.t1 and CRv4_Au5.s16.g6129.t1) or (CRv4_Au5.s13.g4608.t1 and CRv4_Au5.s17.g7486.t2) or (CRv4_Au5.s13.g4608.t1 and CRv4_Au5.s3.g10590.t1).
- (R)-3-Hydroxydodecanoyl-[acyl-carrier protein] <-> H2O + trans-Dodec-2-enoyl-[acyl-carrier protein] in the chloroplast. 3-hydroxyacyl-[acyl-carrier-protein] dehydratase (n-C12:0) (EC 2.3.1.-, 2.3.1.85, 2.3.1.86), encoded by (CRv4_Au5.s13.g4608.t1 and CRv4_Au5.s16.g6129.t1) or (CRv4_Au5.s13.g4608.t1 and CRv4_Au5.s17.g7486.t2) or (CRv4_Au5.s13.g4608.t1 and CRv4_Au5.s3.g11300.t1).
- H+ + NADH + trans-Dodec-2-enoyl-[acyl-carrier protein] -> Dodecanoyl-ACP (n-C12:0ACP) + NAD+ in the chloroplast. enoyl-[acyl-carrier-protein] reductase (NADH) (n-C12:0) (EC 2.3.1.-), encoded by (CRv4_Au5.s13.g4608.t1 and CRv4_Au5.s17.g7486.t2) or (CRv4_Au5.s13.g4608.t1 and CRv4_Au5.s16.g6129.t1) or (CRv4_Au5.s13.g4608.t1 and CRv4_Au5.s6.g13296.t1).
- Dodecanoyl-ACP (n-C12:0ACP) + Malonyl-[acyl-carrier protein] -> 3-Oxotetradecanoyl-[acyl-carrier protein] + acyl carrier protein + CO2 in the chloroplast. 3-oxoacyl-[acyl-carrier-protein] synthase (n-C14:0) (EC 2.3.1.86), encoded by (CRv4_Au5.s13.g4608.t1 and CRv4_Au5.s10.g406.t1) or (CRv4_Au5.s13.g4608.t1 and CRv4_Au5.s16.g6129.t1) or (CRv4_Au5.s13.g4608.t1 and CRv4_Au5.s17.g7486.t2) or (CRv4_Au5.s13.g4608.t1 and CRv4_Au5.s4.g11616.t1) or (CRv4_Au5.s13.g4608.t1 and CRv4_Au5.s7.g14144.t1) or (CRv4_Au5.s13.g4608.t1 and CRv4_Au5.s22.g9840.t1).
- 3-Oxotetradecanoyl-[acyl-carrier protein] + H+ + NADPH <-> (R)-3-Hydroxytetradecanoyl-[acyl-carrier protein] + NADP+ in the chloroplast. 3-oxoacyl-[acyl-carrier-protein] reductase (n-C14:0) (EC 1.1.1.100, 2.3.1.-, 2.3.1.85), encoded by (CRv4_Au5.s13.g4608.t1 and CRv4_Au5.s16.g6129.t1) or (CRv4_Au5.s13.g4608.t1 and CRv4_Au5.s17.g7486.t2) or (CRv4_Au5.s13.g4608.t1 and CRv4_Au5.s3.g10590.t1).
- (R)-3-Hydroxytetradecanoyl-[acyl-carrier protein] <-> H2O + trans-Tetradec-2-enoyl-[acyl-carrier protein] in the chloroplast. 3-hydroxyacyl-[acyl-carrier-protein] dehydratase (n-C14:0) (EC 2.3.1.-, 2.3.1.85, 2.3.1.86), encoded by (CRv4_Au5.s13.g4608.t1 and CRv4_Au5.s16.g6129.t1) or (CRv4_Au5.s13.g4608.t1 and CRv4_Au5.s17.g7486.t2).
- H+ + NADH + trans-Tetradec-2-enoyl-[acyl-carrier protein] -> Myristoyl-ACP (n-C14:0ACP) + NAD+ in the chloroplast. enoyl-[acyl-carrier-protein] reductase (NADH) (n-C14:0) (EC 2.3.1.-), encoded by (CRv4_Au5.s13.g4608.t1 and CRv4_Au5.s16.g6129.t1) or (CRv4_Au5.s13.g4608.t1 and CRv4_Au5.s17.g7486.t2) or (CRv4_Au5.s13.g4608.t1 and CRv4_Au5.s6.g13296.t1).
- Malonyl-[acyl-carrier protein] + Myristoyl-ACP (n-C14:0ACP) -> 3-Oxohexadecanoyl-[acyl-carrier protein] + acyl carrier protein + CO2 in the chloroplast. 3-oxoacyl-[acyl-carrier-protein] synthase (n-C16:0) (EC 2.3.1.86), encoded by (CRv4_Au5.s13.g4608.t1 and CRv4_Au5.s10.g406.t1) or (CRv4_Au5.s13.g4608.t1 and CRv4_Au5.s16.g6129.t1) or (CRv4_Au5.s13.g4608.t1 and CRv4_Au5.s17.g7486.t2) or (CRv4_Au5.s13.g4608.t1 and CRv4_Au5.s4.g11616.t1) or (CRv4_Au5.s13.g4608.t1 and CRv4_Au5.s7.g14144.t1) or (CRv4_Au5.s13.g4608.t1 and CRv4_Au5.s22.g9840.t1).
- 3-Oxohexadecanoyl-[acyl-carrier protein] + H+ + NADPH <-> R-3-hydroxypalmitoyl-[acyl-carrier protein] + NADP+ in the chloroplast. 3-oxoacyl-[acyl-carrier-protein] reductase (n-C16:0) (EC 1.1.1.100, 2.3.1.-, 2.3.1.85), encoded by (CRv4_Au5.s13.g4608.t1 and CRv4_Au5.s16.g6129.t1) or (CRv4_Au5.s13.g4608.t1 and CRv4_Au5.s17.g7486.t2) or (CRv4_Au5.s13.g4608.t1 and CRv4_Au5.s3.g10590.t1).
- R-3-hydroxypalmitoyl-[acyl-carrier protein] <-> H2O + trans-Hexadec-2-enoyl-[acyl-carrier protein] in the chloroplast. 3-hydroxyacyl-[acyl-carrier-protein] dehydratase (n-C16:0) (EC 2.3.1.-, 2.3.1.85, 2.3.1.86), encoded by (CRv4_Au5.s13.g4608.t1 and CRv4_Au5.s16.g6129.t1) or (CRv4_Au5.s13.g4608.t1 and CRv4_Au5.s17.g7486.t2).
- H+ + NADH + trans-Hexadec-2-enoyl-[acyl-carrier protein] -> NAD+ + Palmitoyl-ACP (n-C16:0ACP) in the chloroplast. enoyl-[acyl-carrier-protein] reductase (NADH) (n-C16:0) (EC 1.3.1.9), encoded by (CRv4_Au5.s13.g4608.t1 and CRv4_Au5.s17.g7486.t2) or (CRv4_Au5.s13.g4608.t1 and CRv4_Au5.s16.g6129.t1) or (CRv4_Au5.s13.g4608.t1 and CRv4_Au5.s6.g13296.t1).
- Malonyl-[acyl-carrier protein] + Palmitoyl-ACP (n-C16:0ACP) -> 3-Oxooctadecanoyl-[acyl-carrier protein] + acyl carrier protein + CO2 in the chloroplast. 3-oxoacyl-[acyl-carrier-protein] synthase (n-C18:0) (EC 2.3.1.41), encoded by (CRv4_Au5.s13.g4608.t1 and CRv4_Au5.s10.g406.t1) or (CRv4_Au5.s13.g4608.t1 and CRv4_Au5.s16.g6129.t1) or (CRv4_Au5.s13.g4608.t1 and CRv4_Au5.s17.g7486.t2) or (CRv4_Au5.s13.g4608.t1 and CRv4_Au5.s7.g14144.t1) or (CRv4_Au5.s13.g4608.t1 and CRv4_Au5.s22.g9840.t1).
- 3-Oxooctadecanoyl-[acyl-carrier protein] + H+ + NADPH -> (R)-3-Hydroxyoctadecanoyl-[acyl-carrier protein] + NADP+ in the chloroplast. 3-oxoacyl-[acyl-carrier-protein] reductase (n-C18:0) (EC 1.1.1.100), encoded by (CRv4_Au5.s13.g4608.t1 and CRv4_Au5.s16.g6129.t1) or (CRv4_Au5.s13.g4608.t1 and CRv4_Au5.s17.g7486.t2) or (CRv4_Au5.s13.g4608.t1 and CRv4_Au5.s3.g10590.t1).
- (R)-3-Hydroxyoctadecanoyl-[acyl-carrier protein] -> H2O + trans-octadec-2-enoyl-[acyl-carrier protein] in the chloroplast. 3-hydroxyacyl-[acyl-carrier-protein] dehydratase (n-C18:0) (EC 2.3.1.-, 4.2.1.-, 4.2.1.61), encoded by (CRv4_Au5.s13.g4608.t1 and CRv4_Au5.s16.g6129.t1) or (CRv4_Au5.s13.g4608.t1 and CRv4_Au5.s17.g7486.t2).
- H+ + NADH + trans-octadec-2-enoyl-[acyl-carrier protein] -> NAD+ + Octadecanoyl-ACP (n-C18:0ACP) in the chloroplast. enoyl-[acyl-carrier-protein] reductase (NADH) (n-C18:0) (EC 1.3.1.9), encoded by (CRv4_Au5.s13.g4608.t1 and CRv4_Au5.s16.g6129.t1) or (CRv4_Au5.s13.g4608.t1 and CRv4_Au5.s17.g7486.t2) or (CRv4_Au5.s13.g4608.t1 and CRv4_Au5.s6.g13296.t1).
- Oxidized ferredoxin + 4 NADPH + O2 + Octadecanoyl-ACP (n-C18:0ACP) -> Reduced ferredoxin + 2 H2O + 4 NADP+ + cis-octadec-9-enoyl-[acyl-carrier protein] ((9Z)-n-C18:1) in the chloroplast. stearoyl-[acyl-carrier-protein] delta9-desaturase ((9Z)-n-C18:1), encoded by (CRv4_Au5.s17.g7079.t1 and CRv4_Au5.s13.g4608.t1 and CRv4_Au5.s16.g6229.t1) or (CRv4_Au5.s17.g7079.t1 and CRv4_Au5.s13.g4608.t1 and CRv4_Au5.s17.g7064.t1) or (CRv4_Au5.s17.g7079.t1 and CRv4_Au5.s13.g4608.t1 and CRv4_Au5.s3.g10824.t1) or (CRv4_Au5.s17.g7079.t1 and CRv4_Au5.s13.g4608.t1 and CRv4_Au5.s6.g13523.t1) or (CRv4_Au5.s17.g7079.t1 and CRv4_Au5.s13.g4608.t1 and CRv4_Au5.s7.g14133.t1).
- H2O + cis-octadec-9-enoyl-[acyl-carrier protein] ((9Z)-n-C18:1) -> acyl carrier protein + H+ + octadecenoate (18:1(9Z)) in the chloroplast. oleoyl-[acyl-carrier-protein] hydrolase ((9Z)-n-C18:1), encoded by (CRv4_Au5.s13.g4608.t1 and CRv4_Au5.s6.g12531.t1) or (CRv4_Au5.s13.g4608.t1 and CRv4_Au5.s9.g15253.t1).
- Acetyl-CoA + acyl carrier protein -> Acetyl-ACP + CoA in the chloroplast. beta-ketoacyl-acyl-carrier-protein synthase III (EC 2.3.1.-, 2.3.1.179, 2.3.1.180), encoded by (CRv4_Au5.s13.g4608.t1 and CRv4_Au5.s16.g6129.t1) or (CRv4_Au5.s13.g4608.t1 and CRv4_Au5.s17.g7486.t2) or (CRv4_Au5.s13.g4608.t1 and CRv4_Au5.s4.g11616.t1).
- Acetyl-ACP + Malonyl-[acyl-carrier protein] -> acyl carrier protein + Acetoacetyl-ACP + CO2 in the chloroplast. beta-ketoacyl-ACP synthase (EC 2.3.1.-, 2.3.1.179, 2.3.1.180), encoded by (CRv4_Au5.s13.g4608.t1 and CRv4_Au5.s10.g406.t1) or (CRv4_Au5.s13.g4608.t1 and CRv4_Au5.s16.g6129.t1) or (CRv4_Au5.s13.g4608.t1 and CRv4_Au5.s17.g7486.t2) or (CRv4_Au5.s13.g4608.t1 and CRv4_Au5.s4.g11616.t1) or (CRv4_Au5.s13.g4608.t1 and CRv4_Au5.s7.g14144.t1) or (CRv4_Au5.s13.g4608.t1 and CRv4_Au5.s22.g9840.t1).
- acyl carrier protein + Malonyl-CoA <-> CoA + Malonyl-[acyl-carrier protein] in the chloroplast. malonyl-CoA:[acyl-carrier-protein] S-malonyltransferase (EC 2.3.1.-, 2.3.1.0, 2.3.1.39), encoded by (CRv4_Au5.s13.g4608.t1 and CRv4_Au5.s14.g5494.t1) or (CRv4_Au5.s13.g4608.t1 and CRv4_Au5.s16.g6129.t1) or (CRv4_Au5.s13.g4608.t1 and CRv4_Au5.s17.g7486.t2) or (CRv4_Au5.s13.g4608.t1 and CRv4_Au5.s2.g8568.t1).
- Malonyl-[acyl-carrier protein] + Octanoyl-ACP (n-C8:0ACP) -> 3-Oxodecanoyl-[acyl-carrier protein] + acyl carrier protein + CO2 in the chloroplast. 3-oxoacyl-[acyl-carrier-protein] synthase (n-C10:0) (EC 2.3.1.86), encoded by (CRv4_Au5.s13.g4608.t1 and CRv4_Au5.s10.g406.t1) or (CRv4_Au5.s13.g4608.t1 and CRv4_Au5.s16.g6129.t1) or (CRv4_Au5.s13.g4608.t1 and CRv4_Au5.s17.g7486.t2) or (CRv4_Au5.s13.g4608.t1 and CRv4_Au5.s4.g11616.t1) or (CRv4_Au5.s13.g4608.t1 and CRv4_Au5.s7.g14144.t1) or (CRv4_Au5.s13.g4608.t1 and CRv4_Au5.s22.g9840.t1).
- 3-Oxodecanoyl-[acyl-carrier protein] + H+ + NADPH <-> (R)-3-Hydroxydecanoyl-[acyl-carrier protein] + NADP+ in the chloroplast. 3-oxoacyl-[acyl-carrier-protein] reductase (n-C10:0) (EC 1.1.1.100, 2.3.1.-, 2.3.1.85), encoded by (CRv4_Au5.s13.g4608.t1 and CRv4_Au5.s16.g6129.t1) or (CRv4_Au5.s13.g4608.t1 and CRv4_Au5.s17.g7486.t2) or (CRv4_Au5.s13.g4608.t1 and CRv4_Au5.s3.g10590.t1).
- H+ + cis-hexadec-9-enoyl-[acyl-carrier protein] ((9Z)-n-C16:1) + Malonyl-[acyl-carrier protein] -> 3-oxo-cis-vacc-11-enoyl-[acyl-carrier protein] + acyl carrier protein + CO2 in the chloroplast. 3-oxoacyl-[acyl-carrier-protein] synthase ((11Z)-n-C18:1) (EC 2.3.1.179), encoded by (CRv4_Au5.s13.g4608.t1 and CRv4_Au5.s10.g406.t1) or (CRv4_Au5.s13.g4608.t1 and CRv4_Au5.s16.g6129.t1) or (CRv4_Au5.s13.g4608.t1 and CRv4_Au5.s17.g7486.t2) or (CRv4_Au5.s13.g4608.t1 and CRv4_Au5.s7.g14144.t1) or (CRv4_Au5.s13.g4608.t1 and CRv4_Au5.s22.g9840.t1).
- 3-oxo-cis-vacc-11-enoyl-[acyl-carrier protein] + NADPH -> (R)-3-hydroxy-cis-vacc-11-enoyl-[acyl-carrier protein] + NADP+ in the chloroplast. 3-oxoacyl-[acyl-carrier-protein] reductase ((11Z)-n-C18:1) (EC 1.1.1.100), encoded by (CRv4_Au5.s13.g4608.t1 and CRv4_Au5.s16.g6129.t1) or (CRv4_Au5.s13.g4608.t1 and CRv4_Au5.s17.g7486.t2) or (CRv4_Au5.s13.g4608.t1 and CRv4_Au5.s3.g10590.t1).
- (R)-3-hydroxy-cis-vacc-11-enoyl-[acyl-carrier protein] -> H2O + trans-3-cis-11-vacceoyl-[acyl-carrier protein] in the chloroplast. 3-hydroxyacyl-[acyl-carrier-protein] dehydratase ((11Z)-n-C18:1) (EC 4.2.1.61), encoded by (CRv4_Au5.s13.g4608.t1 and CRv4_Au5.s16.g6129.t1) or (CRv4_Au5.s13.g4608.t1 and CRv4_Au5.s17.g7486.t2).
- H+ + NADH + trans-3-cis-11-vacceoyl-[acyl-carrier protein] -> NAD+ + cis-octadec-11-enoyl-[acyl-carrier protein] ((11Z)-n-C18:1) in the chloroplast. enoyl-[acyl-carrier-protein] reductase (NADH) ((11Z)-n-C18:1) (EC 1.3.1.9), encoded by (CRv4_Au5.s13.g4608.t1 and CRv4_Au5.s16.g6129.t1) or (CRv4_Au5.s13.g4608.t1 and CRv4_Au5.s17.g7486.t2) or (CRv4_Au5.s13.g4608.t1 and CRv4_Au5.s6.g13296.t1).
- H2O + cis-octadec-11-enoyl-[acyl-carrier protein] ((11Z)-n-C18:1) -> acyl carrier protein + H+ + octadecenoate (18:1(11Z)) in the chloroplast. oleoyl-[acyl-carrier-protein] hydrolase ((11Z)-n-C18:1) (EC 3.1.2.14), encoded by (CRv4_Au5.s13.g4608.t1 and CRv4_Au5.s6.g12531.t1) or (CRv4_Au5.s13.g4608.t1 and CRv4_Au5.s9.g15253.t1).
- H+ + NADPH + trans-3-cis-11-vacceoyl-[acyl-carrier protein] -> NADP+ + cis-octadec-11-enoyl-[acyl-carrier protein] ((11Z)-n-C18:1) in the chloroplast. enoyl-[acyl-carrier-protein] reductase (NADPH) ((11Z)-n-C18:1) (EC 1.3.1.10), encoded by (CRv4_Au5.s13.g4608.t1 and CRv4_Au5.s16.g6129.t1) or (CRv4_Au5.s13.g4608.t1 and CRv4_Au5.s1.g1674.t1) or (CRv4_Au5.s13.g4608.t1 and CRv4_Au5.s17.g7486.t2).
- Butyryl-ACP (n-C4:0ACP) + Malonyl-[acyl-carrier protein] -> 3-Oxohexanoyl-[acyl-carrier protein] + acyl carrier protein + CO2 in the chloroplast. 3-oxoacyl-[acyl-carrier-protein] synthase (n-C6:0) (EC 2.3.1.86), encoded by (CRv4_Au5.s13.g4608.t1 and CRv4_Au5.s10.g406.t1) or (CRv4_Au5.s13.g4608.t1 and CRv4_Au5.s16.g6129.t1) or (CRv4_Au5.s13.g4608.t1 and CRv4_Au5.s17.g7486.t2) or (CRv4_Au5.s13.g4608.t1 and CRv4_Au5.s4.g11616.t1) or (CRv4_Au5.s13.g4608.t1 and CRv4_Au5.s7.g14144.t1) or (CRv4_Au5.s13.g4608.t1 and CRv4_Au5.s22.g9840.t1).
- 3-Oxohexanoyl-[acyl-carrier protein] + H+ + NADPH <-> (R)-3-Hydroxyhexanoyl-[acyl-carrier protein] + NADP+ in the chloroplast. 3-oxoacyl-[acyl-carrier-protein] reductase (n-C6:0) (EC 1.1.1.100, 2.3.1.-, 2.3.1.85), encoded by (CRv4_Au5.s13.g4608.t1 and CRv4_Au5.s16.g6129.t1) or (CRv4_Au5.s13.g4608.t1 and CRv4_Au5.s17.g7486.t2) or (CRv4_Au5.s13.g4608.t1 and CRv4_Au5.s3.g10590.t1).
- (R)-3-Hydroxyhexanoyl-[acyl-carrier protein] <-> H2O + trans-Hex-2-enoyl-[acyl-carrier protein] in the chloroplast. 3-hydroxyacyl-[acyl-carrier-protein] dehydratase (n-C6:0) (EC 2.3.1.-, 2.3.1.85, 2.3.1.86), encoded by (CRv4_Au5.s13.g4608.t1 and CRv4_Au5.s16.g6129.t1) or (CRv4_Au5.s13.g4608.t1 and CRv4_Au5.s17.g7486.t2).
- H+ + NADH + trans-Hex-2-enoyl-[acyl-carrier protein] -> Hexanoyl-ACP (n-C6:0ACP) + NAD+ in the chloroplast. enoyl-[acyl-carrier-protein] reductase (NADH) (n-C6:0) (EC 2.3.1.-), encoded by (CRv4_Au5.s13.g4608.t1 and CRv4_Au5.s17.g7486.t2) or (CRv4_Au5.s13.g4608.t1 and CRv4_Au5.s16.g6129.t1) or (CRv4_Au5.s13.g4608.t1 and CRv4_Au5.s6.g13296.t1).
- Hexanoyl-ACP (n-C6:0ACP) + Malonyl-[acyl-carrier protein] -> 3-Oxooctanoyl-[acyl-carrier protein] + acyl carrier protein + CO2 in the chloroplast. 3-oxoacyl-[acyl-carrier-protein] synthase (n-C8:0) (EC 2.3.1.86), encoded by (CRv4_Au5.s13.g4608.t1 and CRv4_Au5.s10.g406.t1) or (CRv4_Au5.s13.g4608.t1 and CRv4_Au5.s16.g6129.t1) or (CRv4_Au5.s13.g4608.t1 and CRv4_Au5.s17.g7486.t2) or (CRv4_Au5.s13.g4608.t1 and CRv4_Au5.s4.g11616.t1) or (CRv4_Au5.s13.g4608.t1 and CRv4_Au5.s7.g14144.t1) or (CRv4_Au5.s13.g4608.t1 and CRv4_Au5.s22.g9840.t1).
- 3-Oxooctanoyl-[acyl-carrier protein] + H+ + NADPH <-> (R)-3-Hydroxyoctanoyl-[acyl-carrier protein] + NADP+ in the chloroplast. 3-oxoacyl-[acyl-carrier-protein] reductase (n-C8:0) (EC 1.1.1.100, 2.3.1.-, 2.3.1.85), encoded by (CRv4_Au5.s13.g4608.t1 and CRv4_Au5.s16.g6129.t1) or (CRv4_Au5.s13.g4608.t1 and CRv4_Au5.s17.g7486.t2) or (CRv4_Au5.s13.g4608.t1 and CRv4_Au5.s3.g10590.t1).
- (R)-3-Hydroxyoctanoyl-[acyl-carrier protein] <-> H2O + trans-Oct-2-enoyl-[acyl-carrier protein] in the chloroplast. 3-hydroxyacyl-[acyl-carrier-protein] dehydratase (n-C8:0) (EC 2.3.1.-, 2.3.1.85, 2.3.1.86), encoded by (CRv4_Au5.s13.g4608.t1 and CRv4_Au5.s16.g6129.t1) or (CRv4_Au5.s13.g4608.t1 and CRv4_Au5.s17.g7486.t2) or (CRv4_Au5.s13.g4608.t1 and CRv4_Au5.s3.g11300.t1).
- H+ + NADH + trans-Oct-2-enoyl-[acyl-carrier protein] -> NAD+ + Octanoyl-ACP (n-C8:0ACP) in the chloroplast. enoyl-[acyl-carrier-protein] reductase (NADH) (n-C8:0) (EC 2.3.1.-), encoded by (CRv4_Au5.s13.g4608.t1 and CRv4_Au5.s16.g6129.t1) or (CRv4_Au5.s13.g4608.t1 and CRv4_Au5.s17.g7486.t2) or (CRv4_Au5.s13.g4608.t1 and CRv4_Au5.s6.g13296.t1).
- H2O + Octanoyl-ACP (n-C8:0ACP) -> acyl carrier protein + H+ + octanoate (n-C8:0) in the chloroplast. fatty-acyl-ACP hydrolase (n-C8:0) (EC 3.1.2.21), encoded by (CRv4_Au5.s13.g4608.t1 and CRv4_Au5.s6.g12531.t1) or (CRv4_Au5.s13.g4608.t1 and CRv4_Au5.s9.g15253.t1).
- H+ + NADPH + trans-Oct-2-enoyl-[acyl-carrier protein] -> NADP+ + Octanoyl-ACP (n-C8:0ACP) in the chloroplast. enoyl-[acyl-carrier-protein] reductase (NADPH) (n-C8:0) (EC 2.3.1.86), encoded by (CRv4_Au5.s13.g4608.t1 and CRv4_Au5.s16.g6129.t1) or (CRv4_Au5.s13.g4608.t1 and CRv4_Au5.s1.g1674.t1) or (CRv4_Au5.s13.g4608.t1 and CRv4_Au5.s17.g7486.t2).
- H+ + NADPH + trans-Hex-2-enoyl-[acyl-carrier protein] -> Hexanoyl-ACP (n-C6:0ACP) + NADP+ in the chloroplast. enoyl-[acyl-carrier-protein] reductase (NADPH) (n-C6:0) (EC 2.3.1.86), encoded by (CRv4_Au5.s13.g4608.t1 and CRv4_Au5.s1.g1674.t1) or (CRv4_Au5.s13.g4608.t1 and CRv4_Au5.s16.g6129.t1) or (CRv4_Au5.s13.g4608.t1 and CRv4_Au5.s17.g7486.t2).
- Acetoacetyl-ACP + H+ + NADPH <-> (R)-3-Hydroxybutanoyl-[acyl-carrier protein] + NADP+ in the chloroplast. 3-oxoacyl-[acyl-carrier-protein] reductase (n-C4:0) (EC 1.1.1.100), encoded by (CRv4_Au5.s13.g4608.t1 and CRv4_Au5.s16.g6129.t1) or (CRv4_Au5.s13.g4608.t1 and CRv4_Au5.s17.g7486.t2) or (CRv4_Au5.s13.g4608.t1 and CRv4_Au5.s3.g10590.t1).
- (R)-3-Hydroxybutanoyl-[acyl-carrier protein] <-> But-2-enoyl-[acyl-carrier protein] + H2O in the chloroplast. 3-hydroxyacyl-[acyl-carrier-protein] dehydratase (n-C4:0) (EC 4.2.1.58), encoded by (CRv4_Au5.s13.g4608.t1 and CRv4_Au5.s16.g6129.t1) or (CRv4_Au5.s13.g4608.t1 and CRv4_Au5.s17.g7486.t2).
- But-2-enoyl-[acyl-carrier protein] + H+ + NADH -> Butyryl-ACP (n-C4:0ACP) + NAD+ in the chloroplast. enoyl-[acyl-carrier-protein] reductase (NADH) (n-C4:0) (EC 2.3.1.-), encoded by (CRv4_Au5.s13.g4608.t1 and CRv4_Au5.s17.g7486.t2) or (CRv4_Au5.s13.g4608.t1 and CRv4_Au5.s16.g6129.t1) or (CRv4_Au5.s13.g4608.t1 and CRv4_Au5.s6.g13296.t1).
- But-2-enoyl-[acyl-carrier protein] + H+ + NADPH -> Butyryl-ACP (n-C4:0ACP) + NADP+ in the chloroplast. enoyl-[acyl-carrier-protein] reductase (NADPH) (n-C4:0) (EC 2.3.1.86), encoded by CRv4_Au5.s1.g1674.t1 and CRv4_Au5.s13.g4608.t1.
- H2O + Octadecanoyl-ACP (n-C18:0ACP) -> acyl carrier protein + H+ + octadecanoate (n-C18:0) in the chloroplast. fatty-acyl-ACP hydrolase (n-C18:0) (EC 3.1.2.14), encoded by (CRv4_Au5.s13.g4608.t1 and CRv4_Au5.s16.g6129.t1) or (CRv4_Au5.s13.g4608.t1 and CRv4_Au5.s17.g7486.t2) or (CRv4_Au5.s13.g4608.t1 and CRv4_Au5.s6.g12531.t1) or (CRv4_Au5.s13.g4608.t1 and CRv4_Au5.s9.g15253.t1).
- Oxidized ferredoxin + 4 NADPH + O2 + Palmitoyl-ACP (n-C16:0ACP) -> Reduced ferredoxin + 2 H2O + cis-hexadec-9-enoyl-[acyl-carrier protein] ((9Z)-n-C16:1) + 4 NADP+ in the chloroplast. acyl-[acyl-carrier-protein] delta9-desaturase ((9Z)-n-C16:1), encoded by (CRv4_Au5.s17.g7079.t1 and CRv4_Au5.s13.g4608.t1 and CRv4_Au5.s16.g6229.t1) or (CRv4_Au5.s17.g7079.t1 and CRv4_Au5.s13.g4608.t1 and CRv4_Au5.s17.g7064.t1) or (CRv4_Au5.s17.g7079.t1 and CRv4_Au5.s13.g4608.t1 and CRv4_Au5.s3.g10824.t1) or (CRv4_Au5.s17.g7079.t1 and CRv4_Au5.s13.g4608.t1 and CRv4_Au5.s6.g13523.t1) or (CRv4_Au5.s17.g7079.t1 and CRv4_Au5.s13.g4608.t1 and CRv4_Au5.s7.g14133.t1).
- H2O + cis-hexadec-9-enoyl-[acyl-carrier protein] ((9Z)-n-C16:1) -> acyl carrier protein + H+ + Hexadecenoate (16:1(9Z)) in the chloroplast. fatty-acyl-ACP hydrolase ((9Z)-n-C16:1) (EC 3.1.2.14), encoded by (CRv4_Au5.s13.g4608.t1 and CRv4_Au5.s6.g12531.t1) or (CRv4_Au5.s13.g4608.t1 and CRv4_Au5.s9.g15253.t1).
- H2O + Palmitoyl-ACP (n-C16:0ACP) -> acyl carrier protein + H+ + Hexadecanoate (n-C16:0) in the chloroplast. fatty-acyl-ACP hydrolase (n-C16:0) (EC 3.1.2.14), encoded by (CRv4_Au5.s13.g4608.t1 and CRv4_Au5.s16.g6129.t1) or (CRv4_Au5.s13.g4608.t1 and CRv4_Au5.s17.g7486.t2) or (CRv4_Au5.s13.g4608.t1 and CRv4_Au5.s6.g12531.t1) or (CRv4_Au5.s13.g4608.t1 and CRv4_Au5.s9.g15253.t1).
- H+ + NADPH + trans-Hexadec-2-enoyl-[acyl-carrier protein] -> NADP+ + Palmitoyl-ACP (n-C16:0ACP) in the chloroplast. enoyl-[acyl-carrier-protein] reductase (NADPH) (n-C16:0) (EC 1.3.1.10), encoded by (CRv4_Au5.s13.g4608.t1 and CRv4_Au5.s1.g1674.t1) or (CRv4_Au5.s13.g4608.t1 and CRv4_Au5.s16.g6129.t1) or (CRv4_Au5.s13.g4608.t1 and CRv4_Au5.s17.g7486.t2).
- H2O + Myristoyl-ACP (n-C14:0ACP) -> acyl carrier protein + H+ + tetradecanoate (n-C14:0) in the chloroplast. fatty-acyl-ACP hydrolase (n-C14:0) (EC 3.1.2.14), encoded by (CRv4_Au5.s13.g4608.t1 and CRv4_Au5.s6.g12531.t1) or (CRv4_Au5.s13.g4608.t1 and CRv4_Au5.s9.g15253.t1).
- H+ + NADPH + trans-Tetradec-2-enoyl-[acyl-carrier protein] -> Myristoyl-ACP (n-C14:0ACP) + NADP+ in the chloroplast. enoyl-[acyl-carrier-protein] reductase (NADPH) (n-C14:0) (EC 2.3.1.86), encoded by (CRv4_Au5.s13.g4608.t1 and CRv4_Au5.s16.g6129.t1) or (CRv4_Au5.s13.g4608.t1 and CRv4_Au5.s1.g1674.t1) or (CRv4_Au5.s13.g4608.t1 and CRv4_Au5.s17.g7486.t2).
- Dodecanoyl-ACP (n-C12:0ACP) + H2O -> acyl carrier protein + Dodecanoate (n-C12:0) + H+ in the chloroplast. fatty-acyl-ACP hydrolase (n-C12:0) (EC 3.1.2.21), encoded by (CRv4_Au5.s13.g4608.t1 and CRv4_Au5.s6.g12531.t1) or (CRv4_Au5.s13.g4608.t1 and CRv4_Au5.s9.g15253.t1).
- H+ + NADPH + trans-Dodec-2-enoyl-[acyl-carrier protein] -> Dodecanoyl-ACP (n-C12:0ACP) + NADP+ in the chloroplast. enoyl-[acyl-carrier-protein] reductase (NADPH) (n-C12:0) (EC 2.3.1.86), encoded by (CRv4_Au5.s13.g4608.t1 and CRv4_Au5.s1.g1674.t1) or (CRv4_Au5.s13.g4608.t1 and CRv4_Au5.s16.g6129.t1) or (CRv4_Au5.s13.g4608.t1 and CRv4_Au5.s17.g7486.t2).
- Decanoyl-ACP (n-C10:0ACP) + H2O -> acyl carrier protein + Decanoate (n-C10:0) + H+ in the chloroplast. fatty-acyl-ACP hydrolase (n-C10:0) (EC 3.1.2.21), encoded by (CRv4_Au5.s13.g4608.t1 and CRv4_Au5.s6.g12531.t1) or (CRv4_Au5.s13.g4608.t1 and CRv4_Au5.s9.g15253.t1).
- H+ + NADPH + trans-Dec-2-enoyl-[acyl-carrier protein] -> Decanoyl-ACP (n-C10:0ACP) + NADP+ in the chloroplast. enoyl-[acyl-carrier-protein] reductase (NADPH) (n-C10:0) (EC 2.3.1.86), encoded by (CRv4_Au5.s13.g4608.t1 and CRv4_Au5.s16.g6129.t1) or (CRv4_Au5.s13.g4608.t1 and CRv4_Au5.s1.g1674.t1) or (CRv4_Au5.s13.g4608.t1 and CRv4_Au5.s17.g7486.t2).
- Acetyl-CoA + Carboxybiotin-carboxyl-carrier protein + H+ <-> Holo-[carboxylase] + Malonyl-CoA in the chloroplast. acetyl-CoA carboxylase (biotin-dependent) (EC 6.4.1.2), encoded by (CRv4_Au5.s17.g7349.t1 and CRv4_Au5.s12.g2759.t1) or (CRv4_Au5.s17.g7349.t1 and CRv4_Au5.s12.g3449.t1) or (CRv4_Au5.s17.g7349.t1 and CRv4_Au5.s8.g14652.t1) or (CRv4_Au5.s1.g1722.t1 and CRv4_Au5.s12.g2759.t1) or (CRv4_Au5.s1.g1722.t1 and CRv4_Au5.s12.g3449.t1) or (CRv4_Au5.s1.g1722.t1 and CRv4_Au5.s8.g14652.t1).
- ATP + Holo-[carboxylase] + Bicarbonate -> ADP + Carboxybiotin-carboxyl-carrier protein + H+ + Phosphate in the chloroplast. biotin carboxylase (EC 6.3.4.14, 6.4.1.1), encoded by (CRv4_Au5.s8.g14652.t1 and CRv4_Au5.s1.g1722.t1) or (CRv4_Au5.s8.g14652.t1 and CRv4_Au5.s17.g7349.t1).

Subsystem: Fatty acid biosynthesis